growth differentiation factor 7
KEGG ortholog K20013
Symbol: GDF7

[Pathways]
* Cytokine-cytokine receptor interaction (map04060)
* TGF-beta signaling pathway (map04350)
* Axon guidance (map04360)
* Hippo signaling pathway (map04390)

[Functional classification]
* KEGG Orthology (KO) > Brite Hierarchies > Protein families: signaling and cellular processes > Cytokines and neuropeptides
* Cytokines and neuropeptides > Cytokines > Transforming growth factors (RSTK binding)

[Genes in model organisms]
* Homo sapiens (human): GDF7
* Mus musculus (house mouse): Gdf7
* Rattus norvegicus (rat): Gdf7
* Danio rerio (zebrafish): gdf7

[References]
* Settle S et al. The BMP family member Gdf7 is required for seminal vesicle growth, branching morphogenesis, and cytodifferentiation. Dev Biol 234:138-50 (2001) doi:10.1006/dbio.2001.0244
